Possible Homo sapiens genes, matched automatically to the figure's text: LDLR, PCSK9, ABCA1

Caption: Working model of FH physiopathology and the effects of CoQ. First, LDL-C uptake is impaired, due to LDL-R mutations, provoking high levels of LDL-C in the blood. At the cellular level, poor extracellular cholesterol uptake will also result in dysregulated mevalonate pathway, which leads to cholesterol accumulation and secondary CoQ deficiency. Intracellular cholesterol accumulation is associated with SREBP-2 activation and increased HMGCR and cholesterogenic enzymes expression levels. As a consequence, CoQ biosynthesis, the other main sub-branch of the mevalonate pathway, is defective inducing mitochondrial dysfunction, oxidative stress, impaired autophagy flux and inflammasome activation. Interestingly, all these alterations are also involved in cell senescence. CoQ treatment can correct both altered mevalonate pathway and mitochondrial dysfunction in FH fibroblasts. CoQ causes a significant increased expression of LDL-R and ABCA1 accompanied by downregulation of PCSK9, as well as AMPK and PPAR-α activation. In addition, CoQ restores INSIG1 and INSIG2 expression levels (involved in intracellular cholesterol sensing) and allows the normal feedback inhibition of SREBP-2 activation when cholesterol levels are high. The beneficial effects of CoQ on mitochondrial function can also be attributed to CoQ biosynthetic pathway up-regulation. ABCA1, ATP-binding cassette transports A1; AMPK, AMP-activated protein kinase; CoQ, Coenzyme Q10; HMGCR, 3-Hydroxy-3-Methyl-Glutaryl-Coenzyme A Reductase; FPP, Farnesyl Pyrophosphate; LDL-C, Low Density Lipoprotein Cholesterol; LDL-R, Low Density Lipoprotein Receptor; PCSK9, Proprotein Convertase Subtilisin/Kexin type 9; PPAR-α, Peroxisome proliferator-activated receptors α; SREBP2, Sterol regulatory element-binding proteins.
Paper: Atherosclerosis and Coenzyme Q10. Juan M. Suárez-Rivero, et al. Int J Mol Sci. 2019 Oct;20(20):5195. PMC6834161, F2
Pathway figure: Working model of FH physiopathology and the effects of CoQ
